Left side:
- L-lysyl-[collagen]: GENERIC:12751; reactive part L-lysine residue (CHEBI:29969)
- L-methionyl-[collagen]: GENERIC:16949; reactive part L-methionine residue (CHEBI:16044)
- H2O2 [hydrogen peroxide]: CHEBI:16240; formula H2O2, charge 0; SMILES OO
Right side:
- [collagen]-L-lysyl-N-S-L-methionyl-[collagen]: GENERIC:16951; reactive part S-(L-lysyl)-L-methionine sulfilimine residue (CHEBI:166867)
- H(+) [hydron]: CHEBI:15378; formula H, charge 1; SMILES [H+]
- 2 x H2O [water]: CHEBI:15377; formula H2O, charge 0; SMILES O
Reaction SMILES (left to right): *N[C@@H](CCCC[NH3+])C(*)=O.*N[C@@H](CCSC)C(*)=O.[H]OO[H]>>*N[C@@H](CCCC/N=S(\C)CC[C@H](N*)C(*)=O)C(*)=O.[H]O[H].[H]O[H].[H+]
Status: approved, chemically balanced.

Enzymes curated in Swiss-Prot (7 proteins, 6 organisms):
- Homo sapiens (Human): PXDN, Peroxidasin homolog (Q92626; physiological direction left-to-right; experimental; PMID:22842973)
- Mus musculus (Mouse): Pxdn, Peroxidasin homolog (Q3UQ28; physiological direction left-to-right; experimental; PMID:22842973, PMID:28424209, PMID:29626421, PMID:31817535)
- Caenorhabditis briggsae: pxn-1, Peroxidasin homolog (A8WQH2; physiological direction left-to-right; by similarity)
- Caenorhabditis elegans: pxn-2, Peroxidasin homolog pxn-2 (G5EG78; physiological direction left-to-right; by similarity); pxn-1, Peroxidasin homolog pxn-1 (Q1ENI8; physiological direction left-to-right; by similarity)
- Drosophila melanogaster (Fruit fly): Pxn, Peroxidasin (Q9VZZ4; physiological direction left-to-right; by similarity)
- Xenopus tropicalis (Western clawed frog) (Silurana tropicalis): pxdn, Peroxidasin (A4IGL7; physiological direction left-to-right; by similarity)

Literature: PMID:18499662, PMID:22842973

These participants make up RHEA:66020: L-lysyl-[collagen] + L-methionyl-[collagen] + H2O2 = [collagen]-L-lysyl-N-S-L-methionyl-[collagen] + 2 H2O + H(+)
Comment: Multi-step reaction: RHEA:66016 and RHEA:66024
